Organism: Saccharomyces cerevisiae S288C
EC: 4.1.3.1; 4.1.3.30

Function
Catalyzes the formation of succinate and glyoxylate from isocitrate, a key step of the glyoxylate cycle, which operates as an anaplerotic route for replenishing the tricarboxylic acid cycle. Required for growth on ethanol or acetate, but dispensable when fermentable carbon sources are available. Acts also on 2-methylisocitrate.

Reactions catalysed
D-threo-Isocitric acid => Succinic acid + Glyoxylic acid

Enzyme or complex: Isocitrate lyase (ICL1, UniProt P28240)